Possible Homo sapiens genes, matched automatically to the figure's text: KEAP1, GCLM, GCLC, MAF

Caption: Proposed model of signaling pathway involved in FUC prevented 6-OHDA-induced ROS.
Paper: Fucoxanthin Prevents 6-OHDA-Induced Neurotoxicity by Targeting Keap1. Wei Wu, et al. Oxid Med Cell Longev. 2021;2021:6688708. PMC7972864, S1
Pathway figure: Proposed model of signaling pathway involved in FUC prevented 6-OHDA-induced ROS
